Subunit: KLK3
Organism: Homo sapiens

Complexes listed under this subunit:
1. KLK3 x2 [PDB; PDB:9f1i, PDB:3qum]